A KEGG module

## Reaction steps
(1) dTDP-4-oxo-6-deoxy-D-glucose => dTDP-3,4-dioxo-2,6-dideoxy-D-glucose. dTDP-4-oxo-6-deoxy-D-glucose <=> dTDP-3,4-dioxo-2,6-dideoxy-D-glucose + H2O (R05518, EC 4.2.1.159); catalysed by dTDP-4-dehydro-6-deoxy-alpha-D-glucopyranose 2,3-dehydratase (evaA, eryBVI, K16435).
(2) dTDP-3,4-dioxo-2,6-dideoxy-D-glucose => dTDP-4-oxo-2,6-dideoxy-D-allose. dTDP-3,4-dioxo-2,6-dideoxy-D-glucose + NADPH + H+ <=> dTDP-4-oxo-2,6-dideoxy-D-allose + NADP+ (R11051, EC 1.1.1.-); catalysed by NDP-hexose C3-ketoreductase / dTDP-4-oxo-2-deoxy-alpha-D-pentos-2-ene 2,3-reductase (eryBII, tylCII, K13315).
(3) dTDP-4-oxo-2,6-dideoxy-D-allose => dTDP-4-oxo-2,6-dideoxy-L-mannose. dTDP-4-oxo-2,6-dideoxy-D-allose <=> dTDP-4-oxo-2,6-dideoxy-L-mannose (R06433, EC 5.1.3.-); catalysed by 5-epimerase (evaD, eryBVII, K16438).
(4) dTDP-4-oxo-2,6-dideoxy-L-mannose => dTDP-3-O-methyl-4-oxo-2,6-dideoxy-L-mannose. S-Adenosyl-L-methionine + dTDP-4-oxo-2,6-dideoxy-L-mannose <=> S-Adenosyl-L-homocysteine + dTDP-3-O-methyl-4-oxo-2,6-dideoxy-L-mannose (R11041, EC 2.1.1.-); catalysed by 3-O-methyltransferase (aveBVII, avrH, K19856).
(5) dTDP-3-O-methyl-4-oxo-2,6-dideoxy-L-mannose => dTDP-L-oleandrose. dTDP-3-O-methyl-4-oxo-2,6-dideoxy-L-mannose <=> dTDP-L-oleandrose (R11042); catalysed by dTDP-4-keto-6-deoxy-L-hexose 4-reductase (aveBIV, avrE, K19857).

## Required orthologs, block by block
(1) dTDP-4-dehydro-6-deoxy-alpha-D-glucopyranose 2,3-dehydratase (evaA, eryBVI, K16435)
(2) NDP-hexose C3-ketoreductase / dTDP-4-oxo-2-deoxy-alpha-D-pentos-2-ene 2,3-reductase (eryBII, tylCII, K13315)
(3) 5-epimerase (evaD, eryBVII, K16438)
(4) 3-O-methyltransferase (aveBVII, avrH, K19856)
(5) dTDP-4-keto-6-deoxy-L-hexose 4-reductase (aveBIV, avrE, K19857)

## Logical definition
K16435 K13315 K16438 K19856 K19857

## Organisms with the complete set
- 1 genomes: Bacteria 1
- Including Streptomyces avermitilis

This module is dTDP-L-oleandrose biosynthesis.
KEGG module M00799
Class: Pathway modules > Biosynthesis of terpenoids and polyketides > Polyketide sugar unit biosynthesis

## Pathways
- Polyketide sugar unit biosynthesis (map00523)
- Metabolic pathways (map01100)
- Biosynthesis of secondary metabolites (map01110)
- Biosynthesis of nucleotide sugars (map01250)

## Reaction modules
- RM038  Deoxygenation (dehydration and reduction) in deoxysugar biosynthesis
